MNXR190868: Cytidine transport in via sodium symport

Reaction: cytidine [side 1] + Na(+) [side 1] = cytidine [side 2] + Na(+) [side 2]
Mass and charge balanced. Transport between compartments.

The same reaction in each source database:
- BiGG CYTDt4 (Cytidine transport in via sodium symport): Cytidine [cytosol] + Sodium [cytosol] = Cytidine [extracellular] + Sodium [extracellular]
- Rhea 69895: cytidine(out) + Na(+)(out) = cytidine(in) + Na(+)(in)
- ModelSEED rxn10857 (cytidine transport in via sodium symport; CYTDt4): Cytidine [outside] + Na+ [outside] = Cytidine [inside] + Na+ [inside]
- VMH CYTDt4: Sodium [extracellular] + Cytidine [extracellular] => Sodium [cytosol] + Cytidine [cytosol]
- VMH CYTDt4pp: Sodium [periplasm] + Cytidine [periplasm] => Sodium [cytosol] + Cytidine [cytosol]
- VMH CYTDt4rpp: Sodium [periplasm] + Cytidine [periplasm] => Sodium [cytosol] + Cytidine [cytosol]
